FAM75;Unknown_function
Organism: Homo sapiens
Source: Almen2009, classes

Members (7):
SPATA31A1, SPATA31A3, SPATA31A5, SPATA31A6, SPATA31A7, SPATA31D1, SPATA31D4